L-valine biosynthesis in Bacillus cereus (strain 03BB102)

Class: Amino-acid biosynthesis

Sub-pathway: L-valine from pyruvate
Step 3 of 4: Dihydroxy-acid dehydratase, gene ilvD (BCA_1859), UniProt C1EPL6, EC 4.2.1.9
  (2R)-2,3-dihydroxy-3-methylbutanoate => 3-methyl-2-oxobutanoate + H2O [RHEA:24809]
  (2R,3R)-2,3-dihydroxy-3-methylpentanoate => (S)-3-methyl-2-oxopentanoate + H2O [RHEA:27694]
  Cofactors: [2Fe-2S] cluster, Mg(2+)
  Evidence for the pathway: by sequence model
